Receptor: Lpar4
Organism: Mus musculus
Protein name: Lysophosphatidic acid receptor 4

Ligands in cell-cell communication lists:
Liph (Lipase member H): listed by Baccin 2020, Cain 2020, LIANA mouse consensus, NicheNet v1, OmniPath ligrecextra, Skelly 2018; stimulation; secreted ligand; curators' verdict: not expressed; PMID 12006486, 12724320
25-Hydroxycholesterol: listed by MEBOCOST; metabolite receptor
Agt (Angiotensinogen): listed by NicheNet v1; predicted
Anxa1 (Annexin A1): listed by NicheNet v1; predicted
App (Amyloid-beta precursor protein): listed by NicheNet v1; predicted
Avp (Vasopressin-neurophysin 2-copeptin): listed by NicheNet v1; predicted
Cck (Cholecystokinin): listed by NicheNet v1; predicted
Edn1 (Endothelin-1): listed by NicheNet v1; predicted
Edn2 (Endothelin-2): listed by NicheNet v1; predicted
Edn3 (Endothelin-3): listed by NicheNet v1; predicted
F2 (Prothrombin): listed by NicheNet v1; predicted
Gast (Gastrin): listed by NicheNet v1; predicted
Gcg (Pro-glucagon): listed by NicheNet v1; predicted
Ghrl (Appetite-regulating hormone): listed by NicheNet v1; predicted
Gnrh1 (Progonadoliberin-1): listed by NicheNet v1; predicted
Grp (Gastrin-releasing peptide): listed by NicheNet v1; predicted
Hcrt (Hypocretin neuropeptide precursor): listed by NicheNet v1; predicted
Kiss1 (Metastasis-suppressor KiSS-1): listed by NicheNet v1; predicted
Kng1 (Kininogen-1): listed by NicheNet v1; predicted
Nmb (Neuromedin-B): listed by NicheNet v1; predicted
Nms (Neuromedin-S): listed by NicheNet v1; predicted
Nmu (Neuromedin-U): listed by NicheNet v1; predicted
Npff (Pro-FMRFamide-related neuropeptide FF): listed by NicheNet v1; predicted
Nps (Neuropeptide S): listed by NicheNet v1; predicted
Nts (Neurotensin/neuromedin N): listed by NicheNet v1; predicted
Oxt (Oxytocin-neurophysin 1): listed by NicheNet v1; predicted
Pmch (Pro-MCH): listed by NicheNet v1; predicted
Prok1 (Prokineticin-1): listed by NicheNet v1; predicted
Prok2 (Prokineticin-2): listed by NicheNet v1; predicted
Qrfp (Orexigenic neuropeptide QRFP): listed by NicheNet v1; predicted
Saa1 (Serum amyloid A-1 protein): listed by NicheNet v1; predicted
Tac1 (Protachykinin-1): listed by NicheNet v1; predicted
Tac2: listed by NicheNet v1; predicted
Trh (Pro-thyrotropin-releasing hormone): listed by NicheNet v1; predicted
Uts2 (Urotensin-2): listed by NicheNet v1; predicted
Uts2b (Urotensin-2B): listed by NicheNet v1; predicted
Xcl1 (Lymphotactin): listed by NicheNet v1; predicted